mTOR and cancer: many loops in one pathway
mTOR and cancer: many loops in one pathway. Alejo Efeyan, et al. Curr Opin Cell Biol. ;22(2):169-176. PMC2854285, Figure 1

One branch of mTORC1 activation is mediated by the class I phosphoinositide-3 kinase (PI3K), Akt (also known as Pkb) and the tuberous sclerosis complex (TSC). TSC is formed by TSC1 and TSC2, and inhibits a direct activator of mTORC1, the GTPase Ras-homolog enriched in brain (Rheb) by hydrolyzing its GTP into GDP []. TSC2 is activated by phosphorylation by AMP-activated protein kinase (AMPK) [], which is directly activated by a high AMP vs. ATP ratio. AMPK also directly phosphorylates and inactivates Raptor, so it inhibits mTORC1 by TSC-dependent and -independent manners []. The activity of AMPK is regulated by phosphorylation by the tumor suppressor LKB1. This protein, like TSC1/2, was found mutated in the germline of patients with different hamartomatous syndromes [,]. Akt is a serine/threonine kinase and an important player in regulating mTORC1 activity. Akt positively regulates mTORC1 by acting at different levels. First, Akt inactivates TSC1/2 by phosphorylating TSC2 []. Second, Akt inhibits Pras40, negative regulator of mTORC1 that counteracts Rheb function [,]. Akt is activated by PI3K, which responds to a variety of growth factors. When activated by insulin or insulin-like growth factors (IGFs), as well as other growth factors, class I PI3K catalyzes the formation of the lipidic second messenger phosphoinositide 3,4,5 tri-phosphate (PIP3) from the bi-phosphate form PIP2. PIP3 triggers the relocation of Akt to the inner surface of the plasma membrane, where it is activated by phosphoinositide-dependent kinase 1 (PDK1) and transduces the signal as described above. Opposing Akt function is the tumor suppressor Phosphatase and Tensin homolog deleted on chromosome ten (Pten), a lipid phosphatase that converts of PIP3 to PIP2, thus shutting off signaling from PI3K. Pten deficiency causes a series of hamartomatous syndromes collectively classified as PTEN hamartoma tumour syndrome (reviewed in []). Amino acids activate mTORC1 by an independent route mediated by the Rag family of proteins. The activation of mTORC2 is not well-understood, but this complex directly activates Akt (and Akt-related kinases) by phosphorylation. Akt, in addition, regulates many proteins involved in cell survival and cell cycle progression.

Text mining of the figure suggests these Homo sapiens genes: PTEN, PDK1, TSC2, TSC1, RHEB, DEPTOR, BAD
